CST complex
Organism: Schizosaccharomyces pombe 972h-
Complex Portal accession: CPX-25746
Also called: Stn1-Ten1 complex
Assembly: Heterodimer

Acts to suppress aberrant telomerase and recombination activities at telomeres, restricting telomerase action via its sumoylation-mediated interaction with the telomeric DNA-binding protein Tpz1 (O14246). Promotes DNA synthesis at telomeres to limit single-strand DNA accumulation.

Gene Ontology: CST complex (GO:1990879); telomere capping (GO:0016233); single-stranded telomeric DNA binding (GO:0043047); chromosome, telomeric region (GO:0000781)

Components:
ten1 (Protein ten1, UniProt P0C5Y7), 1 copy
stn1 (Protein stn1, UniProt Q0E7J7), 1 copy

Evidence: physical interaction evidence used in manual assertion (ECO:0000353); wwpdb:3KF6
References: PMID 29774234, PMID 20008938